Pathway: dTTP biosynthesis
Organism: Aquifex aeolicus (strain VF5)

Class: Pyrimidine metabolism

Member: Flavin-dependent thymidylate synthase, gene thyX (aq_640), UniProt O66883, EC 2.1.1.148
  dUMP + (6R)-5,10-methylene-5,6,7,8-tetrahydrofolate + NADPH + H(+) = dTMP + (6S)-5,6,7,8-tetrahydrofolate + NADP(+) [RHEA:29043]
  Cofactors: FAD
  Evidence for the pathway: by similarity
